citrate(3-) (Homo sapiens): relations recorded in Recon X
Pathway Commons derived these pairs by rule from the database's reactions. Any PMIDs belong to those reactions, and may not test the pair.

citrate(3-) is produced from Oxaloacetate [PMID 9933076, 11741334, 16006620]; acetate [PMID 11741334]; acetyl-CoA(4-) [PMID 6824331, 9792662, 9809442, 9933076, 16006620, 25537779 and 2 more]; cis-aconitate(3-) [PMID 15263083, 16511074]; isocitrate(3-) [PMID 10419470, 17244191, 17244192].
citrate(3-) is used to produce Oxaloacetate [PMID 2295639, 11741334]; acetate [PMID 11741334]; acetyl-CoA(4-) [PMID 2295639]; cis-aconitate(3-) [PMID 15263083, 16511074]; isocitrate(3-) [PMID 10419470, 17244191, 17244192].
citrate(3-) reacts with coenzyme A(4-) [PMID 2295639].